Mcpt9 (MGI:MGI:1194491)
GO-CAM causal activity model. Organism: Mus musculus.

Other statements:
- Mcpt9 (located in intracellular anatomical structure (part of mast cell; part of uterus)) [PMID 9360993]